# Probable 4-amino-4-deoxy-L-arabinose-phosphoundecaprenol flippase subunit ArnE (arnE, PA3557); also called L-Ara4N-phosphoundecaprenol flippase subunit ArnE, Undecaprenyl phosphate-aminoarabinose flippase subunit ArnE

Organism: Pseudomonas aeruginosa PAO1
Location: Cell inner membrane; Multi-pass membrane protein
General function: Carbohydrate transport and metabolism
Specific function: Translocates 4-amino-4-deoxy-L-arabinose- phosphoundecaprenol (alpha-L-Ara4N-phosphoundecaprenol) from the cytoplasmic to the periplasmic side of the inner membrane

## Metabolites
undecaprenyl phosphate-4-amino-4-deoxy-L-arabinose

## Gene Ontology
Component: cell part; membrane